NO, CO, and O2 sensing by the Mtb Dos dormancy three-component system
Environmental Heme-Based Sensor Proteins: Implications for Understanding Bacterial Pathogenesis. Aisha Farhana, et al. Antioxid Redox Signal. 2012 Nov 1;17(9):1232-1245. PMC3430476, F5

NO, CO, and O2 sensing by the Mtb Dos dormancy three-component system. Schematic representation of the Mtb heme sensor kinases DosS (A) and DosT (B) that are responsive to the in vivo gas ligands NO, CO, and O2. (A) One model proposes that DosS is in the inactive state when ferrous heme iron is oxidized by environmental O2 to produce met (Fe3+) heme. The autokinase activity of DosS is activated when met heme is reduced by a cellular redox couple (e.g., FdxA, chorismate synthase, vitamin C). Another model proposes that DosS is in the oxy (“off”) state and is activated by loss of O2 (e.g., during hypoxia) to generate ferrous DosS. When NO or CO (host gases produced by iNOS and HO-1, respectively) are the ligands, NO-DosS and CO-DosS are generated, which keep DosS in a “locked”, activated state. Because of the stability of the gas complexes, DosS (and DosT) is provided with an additional level of regulation. (B) DosT is proposed to be in an inactive Fe-O2 form. During hypoxic conditions, bound O2 is released from DosT, leading to the formation of active, ferrous DosT. Again, NO and CO can keep DosT in a “locked” state by generating CO-DosT or NO-DosT. The active forms of DosS and DosT in turn activate the Dos regulator DosR, which leads to the induction of the Dos dormancy regulon. NO, CO, and hypoxia induces the exact same 47-member transcriptional response in Mtb and is known as the Dos dormancy regulon. The Dos dormancy regulon encodes many genes of unknown function, as well for members of the nitrate reductase pathway, several universal stress proteins, and various transporter proteins. (To see this illustration in color the reader is referred to the web version of this article at www.liebertpub.com/ars).
